Curated chemical-gene interactions, Comparative Toxicogenomics Database
Organism: Oncorhynchus mykiss

The compound results in decreased expression of mRNA:
- CA2 (PMID 19252005)

Interactions in context:
- [the compound co-treated with Hydrocortisone] results in decreased expression of CA2 mRNA (PMID 19252005)
- [the compound co-treated with Hydrocortisone] results in increased expression of RHBG mRNA (PMID 19252005)
- [the compound co-treated with Hydrocortisone] results in increased expression of RHCGA mRNA (PMID 19252005)
- [the compound co-treated with Hydrocortisone] results in increased expression of SLC9A2 mRNA (PMID 19252005)

Compound: Ammonium Chloride (MeSH D000643)
